3-Hydroxypimeloyl-[acp] methyl ester (cpd31067) in ModelSEED biochemistry

formula C8H13O4RS, charge 0, mass 0.0; SMILES *SC(=O)CC(O)CCCC(=O)OC

Synonyms: 3-Hydroxypimeloyl-[acyl-carrier protein] methyl ester

KEGG C20377

Formed in:
- NADPH + H+ + 3-Ketopimeloyl-[acp] methyl ester <=> NADP + 3-Hydroxypimeloyl-[acp] methyl ester (rxn40019)
Consumed in:
- 3-Hydroxypimeloyl-[acp] methyl ester <=> H2O + Enoylpimeloyl-[acp] methyl ester (rxn40020)